RHEA:85159: N(6)-methacrylyl-L-lysyl-[protein] + NAD(+) + H2O = 2''-O-methacrylyl-ADP-D-ribose + nicotinamide + L-lysyl-[protein]

Participants:
- N(6)-methacrylyl-L-lysyl-[protein]: GENERIC:20156; reactive part N(6)-(2-methylpropenoyl)-L-lysine residue (CHEBI:233147)
- NAD(+) [NAD(1−)]: CHEBI:57540; formula C21H26N7O14P2, charge -1; SMILES NC(=O)c1ccc[n+]([C@@H]2O[C@H](COP(=O)([O-])OP(=O)([O-])OC[C@H]3O[C@@H](n4cnc5c(N)ncnc54)[C@H](O)[C@@H]3O)[C@@H](O)[C@H]2O)c1
- H2O [water]: CHEBI:15377; formula H2O, charge 0; SMILES O
- 2''-O-methacrylyl-ADP-D-ribose [2''-O-methacrylyl-ADP-D-ribose(2−)]: CHEBI:234234; formula C19H25N5O15P2, charge -2; SMILES C=C(C)C(=O)O[C@H]1C(O)O[C@H](COP(=O)([O-])OP(=O)([O-])OC[C@H]2O[C@@H](n3cnc4c(N)ncnc43)[C@H](O)[C@@H]2O)[C@H]1O
- nicotinamide: CHEBI:17154; formula C6H6N2O, charge 0; SMILES NC(=O)c1cccnc1
- L-lysyl-[protein]: GENERIC:9752; reactive part L-lysine residue (CHEBI:29969)
Reaction SMILES (left to right): *N[C@@H](CCCCNC(=O)C(=C)C)C(*)=O.NC(=O)C1=CC=C[N+]([C@@H]2O[C@H](COP(=O)([O-])OP(=O)([O-])OC[C@H]3O[C@@H](N4C=NC5=C4N=CN=C5N)[C@H](O)[C@@H]3O)[C@@H](O)[C@H]2O)=C1.[H]O[H]>>C=C(C)C(=O)O[C@H]1C(O)O[C@H](COP(=O)([O-])OP(=O)([O-])OC[C@H]2O[C@@H](N3/C=N\C4=C(N)N=CN=C43)[C@H](O)[C@@H]2O)[C@H]1O.NC(=O)C1=CC=CN=C1.*N[C@@H](CCCC[NH3+])C(*)=O
Status: approved, chemically balanced.
Gene Ontology function: GO:0141218 NAD-dependent protein lysine deacylase activity
Specific form of: N(6)-acyl-L-lysyl-[protein] + NAD(+) + H2O = 2''-O-acyl-ADP-D-ribose + nicotinamide + L-lysyl-[protein] (RHEA:54172)

Enzymes curated in Swiss-Prot (6 proteins, 6 organisms):
- Homo sapiens (Human): SIRT2, NAD-dependent protein deacetylase sirtuin-2 (Q8IXJ6; physiological direction left-to-right; experimental; PMID:34961760)
- Danio rerio (Zebrafish) (Brachydanio rerio): sirt2, NAD-dependent protein deacetylase sirtuin-2 (Q7ZVK3; physiological direction left-to-right; by similarity)
- Macaca fascicularis (Crab-eating macaque) (Cynomolgus monkey): SIRT2, NAD-dependent protein deacetylase sirtuin-2 (Q4R834; physiological direction left-to-right; by similarity)
- Mus musculus (Mouse): Sirt2, NAD-dependent protein deacetylase sirtuin-2 (Q8VDQ8; physiological direction left-to-right; by similarity)
- Pongo abelii (Sumatran orangutan) (Pongo pygmaeus abelii): SIRT2, NAD-dependent protein deacetylase sirtuin-2 (Q5RBF1; physiological direction left-to-right; by similarity)
- Rattus norvegicus (Rat): Sirt2, NAD-dependent protein deacetylase sirtuin-2 (Q5RJQ4; physiological direction left-to-right; by similarity)

Literature: PMID:34961760
